Curated chemical-gene interactions, Comparative Toxicogenomics Database
Organism: Rattus norvegicus

Interactions in context:
- the compound inhibits the reaction [APP protein modified form affects the localization of NFKB1 protein] (PMID 19765580)
- the compound inhibits the reaction [APP protein modified form affects the localization of RELA protein] (PMID 19765580)
- the compound inhibits the reaction [APP protein modified form results in decreased expression of BCL2 protein] (PMID 19765580)
- the compound inhibits the reaction [APP protein modified form results in increased activity of CASP3 protein] (PMID 19765580)
- the compound inhibits the reaction [APP protein modified form results in increased expression of BAX protein] (PMID 19765580)
- the compound inhibits the reaction [APP protein modified form results in increased expression of PTGS2 mRNA] (PMID 19765580)
- the compound inhibits the reaction [APP protein modified form results in increased expression of PTGS2 protein] (PMID 19765580)

Effects on cell and tissue processes:
- the compound inhibits the reaction [APP protein modified form results in increased cell death], in PC12 Cells (PMID 19765580)
- the compound inhibits the reaction [APP protein results in increased cellular response to DNA damage stimulus], in PC12 Cells (PMID 19765580)
- the compound inhibits the reaction [APP protein modified form results in increased positive regulation of NIK/NF-kappaB signaling], in PC12 Cells (PMID 19765580)

Compound: 19-hydroxy-1alpha,6-diacetoxy-6,7-seco-ent-kaur-16-en-15-one-7,20-olide (MeSH C547088)
